PCDHA9: pathway-derived functional interactions
Reactome functional interaction network. Organism: Homo sapiens.

- PCDHA9 is acted on by [catalysis, same complex, shared input] CTNNB1.
- PCDHA9 is functionally linked, without direction, to [same complex, shared input] ACTA1, ACTA2, ACTB, ACTBL2, ACTC1, ACTG1, ACTG2, CTNNA2.
- PCDHA9 is functionally linked, without direction, to [same complex] CTNNA1, CTNNA3, CTNNAL1.
- PCDHA9 is functionally linked, without direction, to [shared input] CDH1, CDH10, CDH11, CDH12, CDH13, CDH15, CDH16, CDH17, CDH18, CDH19, CDH20, CDH22, CDH23, CDH24, CDH3, CDH4, CDH5, CDH6, CDH7, CDH8, CDH9, CDHR1, CDHR2, CELSR1, CELSR2, CELSR3, DCHS1, FAT1, FAT2, PCDH1, PCDH10, PCDH11X, PCDH11Y, PCDH12, PCDH15, PCDH20, PCDH7, PCDH8, PCDH9, PCDHA1, PCDHA10, PCDHA11, PCDHA12, PCDHA13, PCDHA2, PCDHA3, PCDHA4, PCDHA5, PCDHA6, PCDHA7, PCDHA8, PCDHAC1, PCDHAC2, PCDHB1, PCDHB10, PCDHB11, PCDHB12, PCDHB13, PCDHB14, PCDHB15, PCDHB16, PCDHB2, PCDHB3, PCDHB4, PCDHB5, PCDHB6, PCDHB7, PCDHB8, PCDHGA1, PCDHGA10, PCDHGA11, PCDHGA12, PCDHGA2, PCDHGA3, PCDHGA5, PCDHGA6, PCDHGA7, PCDHGA8, PCDHGB1, PCDHGB2, PCDHGB4, PCDHGB6, PCDHGB7, PCDHGC3, PCDHGC4, PCDHGC5.